A compound

[Properties]
- Formula: C8H16O3
- Exact mass: 160.1099
- Mol weight: 160.21

[Reactions]
- this compound + NADP+ <=> Ethyl 3-oxohexanoate + NADPH + H+ (R04106, EC 1.1.1.280)

The compound described above: Ethyl (S)-3-hydroxyhexanoate
KEGG compound C03865

[Cross-references]
- PubChem: 6600
- ChEBI: 16036
- J-GLOBAL: J455.990H
